Pathway: peptidoglycan biosynthesis
Organism: Staphylococcus aureus (strain Newman)

Class: Cell wall biogenesis

Member: D-alanine--D-alanine ligase, gene ddl (NWMN_1987), UniProt A6QIS7, EC 6.3.2.4
  2 D-alanine + ATP = D-alanyl-D-alanine + ADP + phosphate + H(+) [RHEA:11224]
  Cofactors: Mg(2+), Mn(2+)
  Location: Cytoplasm
  Function: Cell wall formation.
  Evidence for the pathway: by sequence model
Member: Monofunctional glycosyltransferase, gene mgt (NWMN_1766), UniProt A6QI56, EC 2.4.99.28
  [GlcNAc-(1->4)-Mur2Ac(oyl-L-Ala-gamma-D-Glu-L-Lys-D-Ala-D-Ala)](n)-di-trans,octa-cis-undecaprenyl diphosphate + beta-D-GlcNAc-(1->4)-Mur2Ac(oyl-L-Ala-gamma-D-Glu-L-Lys-D-Ala-D-Ala)-di-trans,octa-cis-undecaprenyl diphosphate = [GlcNAc-(1->4)-Mur2Ac(oyl-L-Ala-gamma-D-Glu-L-Lys-D-Ala-D-Ala)](n+1)-di-trans,octa-cis-undecaprenyl diphosphate + di-trans,octa-cis-undecaprenyl diphosphate + H(+) [RHEA:23708]
  Location: Cell membrane; Single-pass membrane protein
  Evidence for the pathway: by sequence model
Member: Phospho-N-acetylmuramoyl-pentapeptide-transferase, gene mraY (NWMN_1092), UniProt A6QG82, EC 2.7.8.13
  UDP-N-acetyl-alpha-D-muramoyl-L-alanyl-gamma-D-glutamyl-L-lysyl-D-alanyl-D-alanine + di-trans,octa-cis-undecaprenyl phosphate = Mur2Ac(oyl-L-Ala-gamma-D-Glu-L-Lys-D-Ala-D-Ala)-di-trans,octa-cis-undecaprenyl diphosphate + UMP [RHEA:21920]
  Cofactors: Mg(2+)
  Location: Cell membrane; Multi-pass membrane protein
  Evidence for the pathway: by sequence model
Member: UDP-N-acetylenolpyruvoylglucosamine reductase, gene murB (NWMN_0707), UniProt A6QF47, EC 1.3.1.98
  UDP-N-acetyl-alpha-D-muramate + NADP(+) = UDP-N-acetyl-3-O-(1-carboxyvinyl)-alpha-D-glucosamine + NADPH + H(+) [RHEA:12248]
  Cofactors: FAD
  Location: Cytoplasm
  Function: Cell wall formation.
  Evidence for the pathway: by sequence model
Member: UDP-N-acetylmuramate--L-alanine ligase, gene murC (NWMN_1633), UniProt A6QHS3, EC 6.3.2.8
  UDP-N-acetyl-alpha-D-muramate + L-alanine + ATP = UDP-N-acetyl-alpha-D-muramoyl-L-alanine + ADP + phosphate + H(+) [RHEA:23372]
  Location: Cytoplasm
  Function: Cell wall formation.
  Evidence for the pathway: by sequence model
Member: UDP-N-acetylmuramoylalanine--D-glutamate ligase, gene murD (NWMN_1093), UniProt A6QG83, EC 6.3.2.9
  UDP-N-acetyl-alpha-D-muramoyl-L-alanine + D-glutamate + ATP = UDP-N-acetyl-alpha-D-muramoyl-L-alanyl-D-glutamate + ADP + phosphate + H(+) [RHEA:16429]
  Location: Cytoplasm
  Evidence for the pathway: by sequence model
Member: UDP-N-acetylglucosamine--N-acetylmuramyl-(pentapeptide) pyrophosphoryl-undecaprenol N-acetylglucosamine transferase, gene murG (NWMN_1330), UniProt A6QGX0, EC 2.4.1.227
  Mur2Ac(oyl-L-Ala-gamma-D-Glu-L-Lys-D-Ala-D-Ala)-di-trans,octa-cis-undecaprenyl diphosphate + UDP-N-acetyl-alpha-D-glucosamine = beta-D-GlcNAc-(1->4)-Mur2Ac(oyl-L-Ala-gamma-D-Glu-L-Lys-D-Ala-D-Ala)-di-trans,octa-cis-undecaprenyl diphosphate + UDP + H(+) [RHEA:23192]
  Location: Cell membrane; Peripheral membrane protein; Cytoplasmic side
  Function: Cell wall formation. Catalyzes the transfer of a GlcNAc subunit on undecaprenyl-pyrophosphoryl-MurNAc-pentapeptide (lipid intermediate I) to form undecaprenyl-pyrophosphoryl-MurNAc-(pentapeptide)GlcNAc (lipid intermediate II).
  Evidence for the pathway: by sequence model
Member: Glutamate racemase, gene murI (NWMN_1063), UniProt A6QG53, EC 5.1.1.3
  L-glutamate = D-glutamate [RHEA:12813]
  Function: Provides the (R)-glutamate required for cell wall biosynthesis.
  Evidence for the pathway: by sequence model
